Complex: Lutropin-choriogonadotropic hormone receptor
Organism: Homo sapiens
Source: CORUM
Cell line: HEK 293T cells
Purification: bioluminescence resonance energy transfer
Reference: PMID 15889138
Synonyms: LHCGR homodimer
Functions: G protein-coupled receptor signaling pathway; luteinizing hormone signaling pathway
Disease: Mutation-provoked misfolding of the luteinizing hormone/chorionic gonadotropin receptor (LHCGR) is the cause of male pseudohermaphroditism. Incubation of cells expressing the misfolded LHCGR mutants A593P and S616Y (which lead to Leydig cell hypoplasia and varying degrees of genital ambiguity) with the cell-permeant, allosterically binding small molecule agonist Org 42599, led to rescue of plasma membrane expression and signaling of the two LHCGR misfolded mutants (PMID: 34830210).
Drugs: Lutropin alfa is a recombinant human luteinizing hormone for the induction of follicular development and pregnancy in profoundly gonadotrophin-deficient women (PMID: 17692110). Choriogonadotropin alfa is a recombinant chorionic gonadotropin (hCG) (PMID: 29982442).

Subunits (1):
- LHCGR (luteinizing hormone/choriogonadotropin receptor): Lutropin-choriogonadotropic hormone receptor; 2 copies
